Correlates of metastatic melanoma response to checkpoint inhibition
Correlates of metastatic melanoma response to checkpoint inhibition. Elizabeth H. Byrne, et al. Cancer. ;123(Suppl 11):2143-2153. PMC5445935, F2

When MITF is induced (see ), it causes up-regulation of many genes relevant for pigmentation and cell survival. Because of accumulated UV-induced DNA damage, some of these genes likely harbor mutations. The proteasome system degrades proteins in the cell, allowing presentation of endogenous antigens on MHC class I. Thus, MHC will present some neo-epitopes. In addition to melanocyte-intrinsic survival factors, the melanocyte must survive CD8 T cell recognition of these neo-epitopes, via TCR binding to peptide-MHC, and a cytotoxic response. Co-stimulatory molecules, notably the B7-CD28/CTLA4 and PDL1-PD1 pathways, help dictate whether the CD8 T cell will respond by killing the melanocyte or becoming tolerant upon TCR engagement of a foreign epitope. PD1 and CTLA4 send suppressive, tolerizing signals, while CD28 engagement signals CD8 activation of a cytotoxic response. Checkpoint inhibitors – notably anti-PD1, anti-PDL1, and anti-CTLA antibodies – encourage the CD8 T cell to kill a target cell when its TCR engages a peptide-MHC complex perceived as foreign. Once an immunogenic epitope is recognized, epitope spreading can occur, leading to activation against other antigens co-expressed on the melanocyte. (*) Represent main sites of known resistance to immunotherapy. Melanomas can evolve to evade immune recognition of their neo-epitopes by down-regulating MHC I, often via mutations in β2 microglobulin (β2M). Additionally, mutations in the JAK-STAT pathway prevent IFN-γ mediated up-regulation of PDL1 and MHC class I.

Possible Homo sapiens genes, matched automatically to the figure's text: CD28, CTLA4, B2M
